A human disease entry

Pathogens
- Zika virus

This disease is Zika fever.
KEGG disease H01553
Also called: Zika virus disease
Category: Viral infectious disease

Zika fever is an infectious disease caused by Zika virus (ZIKV), a flavivirus in the Flaviviridae family of +ssRNA viruses, and transmitted by Aedes mosquitoes. ZIKV was first isolated in 1947 in the Zika Forest of Uganda.

Parent group
- Mosquito-borne viral fever
- Arthropod-borne viral fever

Classification
- Human diseases in ICD-11 classification > 01 Certain infectious or parasitic diseases > Certain arthropod-borne viral fevers > 1D48  Zika virus disease
- Genome-based classification of infectious diseases > Viral infections > Infections caused by +ssRNA viruses
- Infectious diseases by law in Japan [br08406.html]

Cross-references
- ICD-11: 1D48
- MeSH: D000071243

References
- Maharajan MK et al. Zika Virus Infection: Current Concerns and Perspectives. Clin Rev Allergy Immunol 51:383-394 (2016) doi:10.1007/s12016-016-8554-7
